iJB785: Calvin cycle/Pentose phosphate pathway
Organism: Synechococcus elongatus PCC 7942
18 reactions and 25 genes.

1. Hydroxyacylglutathione hydrolase, EC 3.1.2.6
   H2O + (R)-S-Lactoylglutathione → Reduced glutathione + H+ + D-Lactate  (cytosol)
   Genes: SYNPCC7942_RS04820 or SYNPCC7942_RS07180

2. Glyoxalase I; Ni-dependent, EC 4.4.1.5
   (R)-S-Lactoylglutathione ⇌ Reduced glutathione + Methylglyoxal  (cytosol)
   Genes: SYNPCC7942_RS03275

3. Glucose 6-phosphate dehydrogenase, EC 1.1.1.363, 1.1.1.49
   D-Glucose 6-phosphate + Nicotinamide adenine dinucleotide phosphate → 6-phospho-D-glucono-1,5-lactone + H+ + Nicotinamide adenine dinucleotide phosphate - reduced  (cytosol)
   Genes: SYNPCC7942_RS11865

4. 6-phosphogluconolactonase, EC 3.1.1.31
   6-phospho-D-glucono-1,5-lactone + H2O → 6-Phospho-D-gluconate + H+  (cytosol)
   Genes: SYNPCC7942_RS02690

5. Phosphogluconate dehydrogenase, EC 1.1.1.44, 1.1.1.351
   6-Phospho-D-gluconate + Nicotinamide adenine dinucleotide phosphate → CO2 + Nicotinamide adenine dinucleotide phosphate - reduced + D-Ribulose 5-phosphate  (cytosol)
   Genes: SYNPCC7942_RS00195

6. Ribulose 5-phosphate 3-epimerase, EC 5.1.3.1
   D-Ribulose 5-phosphate ⇌ D-Xylulose 5-phosphate  (cytosol)
   Genes: SYNPCC7942_RS03100

7. Transketolase, EC 2.2.1.1
   D-Erythrose 4-phosphate + D-Xylulose 5-phosphate ⇌ D-Fructose 6-phosphate + Glyceraldehyde 3-phosphate  (cytosol)
   Genes: SYNPCC7942_RS02735

8. Transaldolase, EC 2.2.1.2
   Glyceraldehyde 3-phosphate + Sedoheptulose 7-phosphate ⇌ D-Erythrose 4-phosphate + D-Fructose 6-phosphate  (cytosol)
   Genes: SYNPCC7942_RS11675

9. Sedoheptulose 1,7-bisphosphate D-glyceraldehyde-3-phosphate-lyase, EC 4.1.2.13
   Sedoheptulose 1,7-bisphosphate ⇌ Dihydroxyacetone phosphate + D-Erythrose 4-phosphate  (cytosol)
   Genes: SYNPCC7942_RS07385

10. Phosphoketolase (fructose-6-phosphate utilizing)
   D-Fructose 6-phosphate + Phosphate → Acetyl phosphate + D-Erythrose 4-phosphate + H2O  (cytosol)
   Genes: SYNPCC7942_RS10545

11. Transketolase, EC 2.2.1.1
   Alpha-D-Ribose 5-phosphate + D-Xylulose 5-phosphate ⇌ Glyceraldehyde 3-phosphate + Sedoheptulose 7-phosphate  (cytosol)
   Genes: SYNPCC7942_RS02735

12. Phosphofructokinase (s7p), EC 2.7.1.11
   ATP + Sedoheptulose 7-phosphate → ADP + H+ + Sedoheptulose 1,7-bisphosphate  (cytosol)
   Genes: SYNPCC7942_RS03035

13. Sedoheptulose-bisphosphatase, EC 3.1.3.11, 3.1.3.37
   H2O + Sedoheptulose 1,7-bisphosphate → Phosphate + Sedoheptulose 7-phosphate  (cytosol)
   Genes: SYNPCC7942_RS02565

14. Phosphoketolase (xylulose-5-phosphate utilizing)
   Phosphate + D-Xylulose 5-phosphate → Acetyl phosphate + Glyceraldehyde 3-phosphate + H2O  (cytosol)
   Genes: SYNPCC7942_RS10545

15. Phosphoribulokinase, EC 2.7.1.19
   ATP + D-Ribulose 5-phosphate → ADP + H+ + D-Ribulose 1,5-bisphosphate  (cytosol)
   Genes: SYNPCC7942_RS05015

16. Ribose-5-phosphate isomerase, EC 5.3.1.6
   Alpha-D-Ribose 5-phosphate ⇌ D-Ribulose 5-phosphate  (cytosol)
   Genes: SYNPCC7942_RS02970

17. Phosphoribosylpyrophosphate synthetase, EC 2.7.6.1
   ATP + Alpha-D-Ribose 5-phosphate ⇌ AMP + H+ + 5-Phospho-alpha-D-ribose 1-diphosphate  (cytosol)
   Genes: SYNPCC7942_RS10710

18. Ribulose-bisphosphate carboxylase
   0.99 CO2 + 0.99 H2O + 0.01 O2 + D-Ribulose 1,5-bisphosphate → 0.01 2-Phosphoglycolate + 1.99 3-Phospho-D-glycerate + 2 H+  (carboxyzome)
   Genes: rbcL [SYNPCC7942_RS07295] and SYNPCC7942_RS07300 and SYNPCC7942_RS07280 and SYNPCC7942_RS07270 and SYNPCC7942_RS07275 and SYNPCC7942_RS01450 and SYNPCC7942_RS01445 and SYNPCC7942_RS07285 and SYNPCC7942_RS07290